YJL206C (SGD:S000003741)
Organism: Saccharomyces cerevisiae S288C
Type: Gene Ontology causal activity model

Annotated activities:
- YJL206C has no recorded biological process [GO_REF:0000015]
- YJL206C has zinc ion binding [PMID 30358795]
Other statements:
- YJL206C has no recorded location [GO_REF:0000015]